Compound: Benzamide
KEGG compound C09815

## Properties
  Formula: C7H7NO
  Exact mass: 121.0528
  Mol weight: 121.14

## Reactions
  Benzamide + H2O <=> Benzoate + Ammonia (R05590, EC 3.5.1.4)
  Benzonitrile + H2O <=> Benzamide (R05596, EC 4.2.1.84)

## Pathways
  Aminobenzoate degradation (map00627)
  Microbial metabolism in diverse environments (map01120)

## Cross-references
  CAS: 55-21-0
  PubChem: 12003
  KNApSAcK: C00042277
  PDB-CCD: UNU[PDBj]
  NIKKAJI: J1.374I
